# FAM120A
Organism: Homo sapiens
Identifier: Q9NZB2
Protein name: Constitutive coactivator of PPAR-gamma-like protein 1

Regulation collected from pathway and interaction resources:
- FOXP3 (Forkhead box protein P3) regulates transcription of FAM120A [HTRIdb; PMID 20554955]
- Binding partners, no direction known: UPF1 [HINT, IntAct; PMID 33961781, 35271311]

Intercellular roles and location: intracellular, plasma membrane, transmembrane
NetPath pathways: Thymic stromal lymphopoietin (TSLP)